Reaction catalysed:
- an NDP-alpha-D-glucose + D-fructose = a ribonucleoside 5'-diphosphate + sucrose + H(+)
Rhea reactions: an NDP-alpha-D-glucose + D-fructose = a ribonucleoside 5'-diphosphate + sucrose + H(+) (RHEA:16241); ADP-alpha-D-glucose + D-fructose = sucrose + ADP + H(+) (RHEA:55080); D-fructose + UDP-alpha-D-glucose = sucrose + UDP + H(+) (RHEA:55092)

Swiss-Prot proteins (37 in 21 organisms):
- Acidithiobacillus caldus (strain ATCC 51756 / DSM 8584 / KU): Acaty_c1477 (A0A059ZV61)
- Alnus glutinosa (European alder) (Betula alnus var. glutinosa): SUS1 (P49034)
- Arabidopsis thaliana (Mouse-ear cress): SUS1 (P49040), SUS2 (Q00917), SUS3 (Q9M111), SUS4 (Q9LXL5), SUS5 (F4K5W8), SUS6 (Q9FX32)
- Beta vulgaris (Sugar beet): SS1 (Q42652)
- Daucus carota (Wild carrot): P49035, O49845
- Denitrovibrio acetiphilus (strain DSM 12809 / NBRC 114555 / N2460): Dacet_2944 (D4H6M0)
- Glycine max (Soybean) (Glycine hispida): SS (P13708)
- Hordeum vulgare (Barley): SS1 (P31922), SS2 (P31923)
- Medicago sativa (Alfalfa): O65026
- Melioribacter roseus (strain DSM 23840 / JCM 17771 / VKM B-2668 / P3M-2): MROS_1314 (I7A3T6)
- Nitrosomonas europaea (strain ATCC 19718 / CIP 103999 / KCTC 2705 / NBRC 14298): ss2 (Q820M5)
- Oryza sativa subsp. japonica (Rice): SUS1 (P31924), SUS2 (P30298), SUS3 (Q43009), SUS4 (Q10LP5), SUS5 (H6TFZ4), SUS6 (Q6K973), SUS7 (Q7XNX6)
- Pisum sativum (Garden pea) (Lathyrus oleraceus): SUS2 (O24301)
- Saccharum officinarum (Sugarcane): SUS1 (P31925)
- Solanum lycopersicum (Tomato) (Lycopersicon esculentum): P49037
- Solanum tuberosum (Potato): P10691, P49039
- Thermosynechococcus vestitus (strain NIES-2133 / IAM M-273 / BP-1): susA (Q8DK23)
- Tulipa gesneriana (Garden tulip): Q41608, Q41607
- Vicia faba (Broad bean) (Faba vulgaris): SUCS (P31926)
- Vigna radiata var. radiata (Mung bean) (Phaseolus aureus): SS1 (Q01390)
- Zea mays (Maize): SH-1 (P04712), SUS1 (P49036)

This is EC 2.4.1.13, sucrose synthase.
Other names: sucrose synthetase; sucrose-UDP glucosyltransferase; sucrose-uridine diphosphate glucosyltransferase; UDP-glucose-fructose glucosyltransferase; uridine diphosphoglucose-fructose glucosyltransferase
Class: Transferases (EC 2.-.-.-) > Glycosyltransferases (EC 2.4.-.-) > Hexosyltransferases (EC 2.4.1.-)
Comments:
- Although UDP is generally considered to be the preferred nucleoside diphosphate for sucrose synthase, numerous studies have shown that ADP serves as an effective acceptor molecule to produce ADP-glucose.
- Sucrose synthase has a dual role in producing both UDP-glucose (necessary for cell wall and glycoprotein biosynthesis) and ADP-glucose (necessary for starch biosynthesis).
